Reaction: Tabersonine <-> 19-Hydroxytabersonine (SABIO-RK)
Pathways: Biosynthesis of secondary metabolites; Indole alkaloid biosynthesis
KEGG Reaction: R05872